A KEGG ortholog group

Reactions catalysed
  ATP + beta-D-Fructose 6-phosphate <=> ADP + beta-D-Fructose 2,6-bisphosphate (R02732)
  ATP + D-Fructose 6-phosphate <=> ADP + beta-D-Fructose 2,6-bisphosphate (R13202)

Pathways
  Fructose and mannose metabolism (map00051)
  Metabolic pathways (map01100)

Functional classification
  Enzymes > 2. Transferases > 2.7  Transferring phosphorus-containing groups > 2.7.1  Phosphotransferases with an alcohol group as acceptor > 2.7.1.105  this ortholog

This ortholog is 6-phosphofructo-2-kinase.
KEGG ortholog K00900
Symbol: PFK
EC: 2.7.1.105

Genes in model organisms
  Saccharomyces cerevisiae (budding yeast): PFK26, PFK27
  Schizosaccharomyces pombe (fission yeast): SPOM_SPAC222.13C, SPOM_SPAPB17E12.14C

Cross-references
  COG: COG0406
  GO: 0003873

References
  Kretschmer M and Fraenkel DG. Yeast 6-phosphofructo-2-kinase: sequence and mutant. Biochemistry 30:10663-72 (1991) PMID:1657152
